# dTDP-4-dehydrorhamnose 3,5-epimerase (rfbC, b2038, UniProt P37745); also called Thymidine diphospho-4-keto-rhamnose 3,5-epimerase, dTDP-4-keto-6-deoxyglucose 3,5-epimerase, dTDP-6-deoxy-D-xylo-4-hexulose 3,5-epimerase, dTDP-L-rhamnose synthase

Organism: Escherichia coli K-12 MG1655
EC: 5.1.3.13
General function: Involved in dTDP-4-dehydrorhamnose 3,5-epimerase activity
Specific function: Catalyzes the epimerization of the C3' and C5'positions of dTDP-6-deoxy-D-xylo-4-hexulose, forming dTDP-6-deoxy-L-lyxo-4- hexulose

## Reactions
dTDP-4-dehydro-6-deoxy-D-glucose => dTDP-4-dehydro-beta-L-rhamnose
4,6-Dideoxy-4-oxo-dTDP-D-glucose <=> dTDP-4-dehydro-6-deoxy-β-L-mannose

## Metabolites
4,6-Dideoxy-4-oxo-dTDP-D-glucose; dTDP-4-Dehydro-6-deoxy-L-mannose

## Gene Ontology
Function: catalytic activity; dTDP-4-dehydrorhamnose 3,5-epimerase activity; isomerase activity; racemase and epimerase activity; racemase and epimerase activity, acting on carbohydrates and derivatives
Process: lipid biosynthetic process; lipid metabolic process; lipopolysaccharide biosynthetic process; metabolic process; primary metabolic process

## References
PMID 9278503, PMID 16738553, PMID 9097040, PMID 7517391, PMID 7517390